A drug

Properties:
  Formula: C12H22O11. H2O
  Exact mass: 360.1268
  Mol weight: 360.31

Efficacy:
  Supplement (nutrient)

This drug is Maltose hydrate (JP18).
KEGG drug D05373
Also called: Maltose 10 (TN)

Classification:
  Therapeutic category of drugs in Japan > 3  Agents affecting metabolism > 32  Nutrients, tonics > 323  Saccharide preparations > 3233  Maltoses
  Drugs listed in the Japanese Pharmacopoeia > Chemicals

Comment:
  Therapeutic category: 3233
  Product: D05373<JP>

Cross-references:
  CAS: 6363-53-7
  PubChem: 47207049
  LigandBox: D05373
  NIKKAJI: J257.354G
